Organism: Homo sapiens
Source: UniProt tissue, tissue

Members (5):
1. DPEP1, FCMR, SLC22A11, SLC22A13, SLC38A8

Category: Kidneys